(R)-pantothenate biosynthesis in Synechococcus elongatus (strain ATCC 33912 / PCC 7942 / FACHB-805) (Anacystis nidulans R2)

Class: Cofactor biosynthesis

Sub-pathway: (R)-pantoate from 3-methyl-2-oxobutanoate
Step 1 of 2: 3-methyl-2-oxobutanoate hydroxymethyltransferase, gene panB (Synpcc7942_2381), UniProt Q31KK8, EC 2.1.2.11
  (6R)-5,10-methylene-5,6,7,8-tetrahydrofolate + 3-methyl-2-oxobutanoate + H2O = 2-dehydropantoate + (6S)-5,6,7,8-tetrahydrofolate [RHEA:11824]
  Cofactors: Mg(2+)
  Location: Cytoplasm
  Evidence for the pathway: by sequence model

Sub-pathway: (R)-pantothenate from (R)-pantoate and beta-alanine
Step 1 of 1: Bifunctional pantoate ligase/cytidylate kinase, gene panC/cmk (Synpcc7942_1151), UniProt Q31P38, EC 6.3.2.1, 2.7.4.25
  (R)-pantoate + beta-alanine + ATP = (R)-pantothenate + AMP + diphosphate + H(+) [RHEA:10912]
  CMP + ATP = CDP + ADP [RHEA:11600]
  dCMP + ATP = dCDP + ADP [RHEA:25094]
  Location: Cytoplasm
  Function: Catalyzes the condensation of pantoate with beta-alanine in an ATP-dependent reaction via a pantoyl-adenylate intermediate.
  Function: Catalyzes the transfer of a phosphate group from ATP to either CMP or dCMP to form CDP or dCDP and ADP, respectively.
  Evidence for the pathway: by sequence model
